Organism: Homo sapiens

Regulation collected from pathway and interaction resources:
HIF1A (Hypoxia-inducible factor 1-alpha) induces transcription of [this gene product] [TransmiR; PMID 25119596, 25867965]
EGR1 (Early growth response protein 1) regulates transcription of [this gene product] [TransmiR; PMID 20811575]
EPAS1 (Endothelial PAS domain-containing protein 1) induces transcription of [this gene product] [TransmiR; PMID 25867965]
ESR1 (Estrogen receptor) induces transcription of [this gene product] [TransmiR; PMID 23542418]
TP53 (Cellular tumor antigen p53) induces transcription of [this gene product] [TransmiR; PMID 24256616]

Target: hsa-miR-191
Identifier: MIMAT0000440